Phosphorylated serine/threonine-protein kinase BCK1/SLK1/SSP31 (Serine/threonine-protein kinase BCK1/SLK1/SSP31, BCK1, UniProt Q01389)

Organism: Saccharomyces cerevisiae S288C
Modifications: Phosphate on BCK1
EC: 2.7.11.1

Function:
MAPKKK acting in the protein kinase C signaling pathway; the kinase C signaling pathway controls cell integrity; upon activation by Pkc1p phosphorylates downstream kinases Mkk1p and Mkk2p; MAPKKK is an acronym for mitogen-activated protein (MAP) kinase kinase kinase. - Yeast Genome

Regulation:
Protein kinase C-like 1 activates (+) Phosphorylated serine/threonine-protein kinase BCK1/SLK1/SSP31
Phosphorylated serine/threonine-protein kinase BCK1/SLK1/SSP31 activates (+) Phosphorylated MAP kinase kinase MKK1/SSP32
Phosphorylated serine/threonine-protein kinase BCK1/SLK1/SSP31 activates (+) Phosphorylated MAP kinase kinase MKK2/SSP33